Organism: Clavibacter michiganensis subsp. michiganensis (strain NCPPB 382)

Sub-pathway: deamido-NAD(+) from nicotinate D-ribonucleotide
Step 1 of 1: Probable nicotinate-nucleotide adenylyltransferase, gene nadD (CMM_1495), UniProt A5CR36, EC 2.7.7.18
  nicotinate beta-D-ribonucleotide + ATP + H(+) = deamido-NAD(+) + diphosphate [RHEA:22860]
  Evidence for the pathway: by sequence model

Pathway: NAD(+) biosynthesis (cofactor biosynthesis) in Clavibacter michiganensis subsp. michiganensis (strain NCPPB 382).
